gamma-terpinene
Uraba lugens, Comparative Toxicogenomics Database, MeSH C018669

Effects on cell and tissue processes:
- [gamma-terpinene results in increased sensory perception of chemical stimulus] which results in increased positive regulation of neuronal action potential, in Sensilla, Olfactory Receptor Neurons (PMID 25937382)
- gamma-terpinene results in increased sensory perception of chemical stimulus, in Sensilla, Olfactory Receptor Neurons (PMID 25937382)
